Possible Homo sapiens genes, matched automatically to the figure's text: SESN2, ULK1, KEAP1, TBK1

Caption: (A) From previous studies, Sestrin2 was shown to be a mediator of stress-induced autophagy. Stress-inducible Sestrin2 can provoke ULK1 activation through activating AMPK and inhibiting mTORC1. (B) In this study, Sestrin2 was shown to associate with ULK1 and p62 and directly promote ULK1-dependent phosphorylation of p62 at Ser403. Because phosphorylation of this site is known to facilitate autophagic degradation of p62 targets, our study provides an explanation on how Sestrin2 is required for proper elimination of ubiquitinated protein aggregates and dysfunctional mitochondria and for appropriate regulation of the Keap1-Nrf2 signaling pathway.
Paper: Sestrin2 Promotes Unc-51-like Kinase 1 (ULK1)-Mediated Phosphorylation of p62/sequestosome-1. Seung-Hyun Ro, et al. FEBS J. ;281(17):3816-3827. PMC4156532, F9
Pathway figure: Sestrin2 Promotes Unc-51-like Kinase 1 (ULK1)-Mediated Phosphorylation of p62/sequestosome-1
